(3R,4S,9R,11R)-29-(4-hydroxyphenyl)-4-methylnonacosane-3,9,11-triol (cpd33411) in ModelSEED biochemistry

formula C36H66O4, charge 0, mass 562.915; SMILES CC[C@@H](O)[C@@H](C)CCCC[C@@H](O)C[C@H](O)CCCCCCCCCCCCCCCCCCc1ccc(O)cc1; InChIKey IABNHFIYGZWRGD-KHCOHBKDSA-N

Synonyms: C36-phenolphthiotriol A

MetaCyc CPD-18695

Consumed in:
- NADP + (3R,4S,9R,11R)-29-(4-hydroxyphenyl)-4-methylnonacosane-3,9,11-triol <=> NADPH + H+ + (4S,9R,11R)-9,11-dihydroxy-29-(4-hydroxyphenyl)-4-methylnonacosan-3-one (rxn44369)
- S-Adenosyl-L-methionine + (3R,4S,9R,11R)-29-(4-hydroxyphenyl)-4-methylnonacosane-3,9,11-triol <=> S-Adenosyl-homocysteine + H+ + (3R,4S,9R,11R)-29-(4-hydroxyphenyl)-3-methoxy-4-methylnonacosane-9,11-diol (rxn45628)